Quercetin
Cairina moschata, Comparative Toxicogenomics Database, MeSH D011794

Interactions in context:
- Quercetin inhibits the reaction [Gliotoxin results in increased expression of CASP1 mRNA] (PMID 36990423)
- Quercetin inhibits the reaction [Gliotoxin results in increased expression of CASP3 mRNA] (PMID 36990423)
- Quercetin inhibits the reaction [Gliotoxin results in decreased expression of CAT protein] (PMID 36990423)
- Quercetin inhibits the reaction [Gliotoxin results in increased expression of GPT protein] (PMID 36990423)
- Quercetin inhibits the reaction [Gliotoxin results in increased expression of IL1B mRNA] (PMID 36990423)
- Quercetin inhibits the reaction [Gliotoxin results in increased expression of IL6 mRNA] (PMID 36990423)
- Quercetin inhibits the reaction [Gliotoxin results in increased expression of NOS2 mRNA] (PMID 36990423)
- Quercetin inhibits the reaction [Gliotoxin results in increased expression of PTGS2 mRNA] (PMID 36990423)
- Quercetin inhibits the reaction [Gliotoxin results in increased expression of TNF mRNA] (PMID 36990423)

Effects on cell and tissue processes:
- Quercetin inhibits the reaction [Gliotoxin results in increased leukocyte migration involved in inflammatory response], in Kidney (PMID 36990423)
- Quercetin inhibits the reaction [Gliotoxin results in increased necrotic cell death], in Kidney (PMID 36990423)
